RABL2A (Homo sapiens): relations recorded in Comparative Toxicogenomics Database
This database curates links between chemicals and genes. Its gene-to-gene pairs are inferred by rule, often only because both genes are linked to the same chemical, so the cited papers may not show a direct effect.

RABL2A has its expression controlled by INS [PMID 28628672].
RABL2A is affected by 3-isobutyl-1-methyl-7H-xanthine [PMID 28628672]; 3-methylcholanthrene [PMID 20348232]; CGP 52608 [PMID 28238834]; Resveratrol [PMID 23557933]; acrylamide [PMID 32763439]; aflatoxin B1 [PMID 27153756]; bisphenol A [PMID 28628672]; bisphenol F [PMID 28628672]; cadmium atom [PMID 35301059]; cisplatin [PMID 27392435]; dexamethasone [PMID 28628672]; doxorubicin [PMID 29803840]; gold molecular entity [PMID 34973136]; hydrogen peroxide [PMID 21179406]; indometacin [PMID 28628672]; leflunomide [PMID 28988120]; sunitinib [PMID 31533062]; urethane [PMID 28818685].
RABL2A is in a complex with AHR; RORA.